PYM1 (within bgcn homolog (Drosophila))
Signalling relations curated in SPIKE. Organism: Homo sapiens.

- Interacts with: PRNP [PMID 18482256]